Caption: Multifaceted Uracil Lesion Processing in Somatic Hypermutation (SHM).AID-Induced dU:dG mismatches can be resolved by various pathways, leading to a diverse mutation spectrum at G:C and A:T base pairs in immunoglobulin variable (Ig V) regions. AID-induced uracil lesions can be repaired faithfully by canonical BER and MMR, leading to no SHM. Replicating over uracils by replicative polymerases generates transition mutations at G:C base pairs. UNG, and to a lesser extent, SMUG1, from the BER pathway, detect and excise uracils from DNA, creating abasic sites. Replicating over abasic sites by translesion synthesis polymerase from short-patch ncBER pathway generates transition and transversion mutations at G:C base pairs. Noncanonical MMR pathway or long-patch BER can excise single-stranded DNA surrounding either the dU:dG mismatch, or the abasic site, respectively, to initiate patch excision that leads to the engagement of translesion synthesis polymerases, generating both transition and transversion mutations at A:T base pairs. Abbreviations: AID, Activation-induced Cytidine Deaminase; ncBER, noncanonical base excision repair; ncMMR, noncanonical mismatch repair; SMUG1, single-strand selective monofunctional uracil DNA glycosylase; UNG, uracil DNA glycosylase. This figure was created using BioRender (https://biorender.com/).
Paper: AID in Antibody Diversification: There and Back Again. Yuqing Feng, et al. Trends Immunol. 2020 Jul;41(7):586-600. PMC7183997, F1
Pathway figure: Multifaceted Uracil Lesion Processing in Somatic Hypermutation (SHM).AID-Induced dU:dG mismatches can be resolved by various pathways, leading to a diverse mutation spectrum at G:C and A:T base pairs in immunoglobulin variable (Ig V) regions
